Reaction catalysed:
- beta-D-ribosylnicotinate + ATP = nicotinate beta-D-ribonucleotide + ADP + H(+)
Rhea reactions: beta-D-ribosylnicotinate + ATP = nicotinate beta-D-ribonucleotide + ADP + H(+) (RHEA:25568)
Pathways recorded on its proteins:
- Cofactor biosynthesis; NAD(+) biosynthesis (8)

Swiss-Prot proteins (8 in 6 organisms):
- Eremothecium gossypii (strain ATCC 10895 / CBS 109.51 / FGSC 9923 / NRRL Y-1056) (Yeast) (Ashbya gossypii): NRK1 (P62511)
- Homo sapiens (Human): NMRK1 (Q9NWW6), NMRK2 (Q9NPI5)
- Mus musculus (Mouse): Nmrk1 (Q91W63), Nmrk2 (Q9D7C9)
- Rattus norvegicus (Rat): Nmrk1 (Q6AY91)
- Saccharomyces cerevisiae (strain ATCC 204508 / S288c) (Baker's yeast): NRK1 (P53915)
- Schizosaccharomyces pombe (strain 972 / ATCC 24843) (Fission yeast): nrk1 (Q9C0W1)

This is EC 2.7.1.173, nicotinate riboside kinase.
Other names: ribosylnicotinic acid kinase
Class: Transferases (EC 2.-.-.-) > Transferring phosphorus-containing groups (EC 2.7.-.-) > Phosphotransferases with an alcohol group as acceptor (EC 2.7.1.-)
Comments:
- The enzyme from yeast and human also has the activity of EC 2.7.1.22.
- Formerly EC 2.7.1.n4.
